EC 2.6.1.99: L-tryptophan--pyruvate aminotransferase

Reaction catalysed:
- L-tryptophan + pyruvate = indole-3-pyruvate + L-alanine
Comments:
- This plant enzyme, along with EC 1.14.13.168, is responsible for the biosynthesis of the plant hormone indole-3-acetate from L-tryptophan.
Class: Transferases (EC 2.-.-.-) > Transferring nitrogenous groups (EC 2.6.-.-) > Transaminases (EC 2.6.1.-)
Rhea reactions: L-tryptophan + pyruvate = indole-3-pyruvate + L-alanine (RHEA:27586)
Cofactors recorded on its proteins: pyridoxal 5'-phosphate (3)
Pathways recorded on its proteins:
- Plant hormone metabolism; auxin biosynthesis (3)

Swiss-Prot proteins (3 in 1 organisms):
- Arabidopsis thaliana (Mouse-ear cress): TAA1 (Q9S7N2), TAR1 (Q9LR29), TAR2 (Q94A02)
